# KEGG_GLYCEROPHOSPHOLIPID_METABOLISM

Organism: Arabidopsis thaliana
Source: PlantGSEA

Glycerophospholipid metabolism

NA

Genes (49):
AAPT1 At1g78690p AT1G80950 AT2G45670 AT4G26770 AT5G10050 ATS1 ATS2 CCT1 CDS1 DGK1 DGK2 GDPD5 GDPD6 GPAT1 GPAT2 GPAT3 GPAT4 GPAT5 GPAT6 GPAT7 GPAT8 GPAT9 GPDHp LPAT2
LPAT3 LPAT4 LPAT5 NPC1 NPC2 NPC4 PECT1 PGP1 PGPS2 PIS1 PIS2 PLDALPHA1 PLDALPHA3 PLDBETA1 PLDEPSILON PLDGAMMA1 PLDGAMMA3 PLDP1 PLDP2 PSD1 PSD3 PSS1 SDP6 XPL1

Authors: Liming Lai and Xijin Ge
Collection: KEGG
